Organochloride pesticides induced hepatic ABCG5/G8 expression and lipogenesis in Chinese patients with gallstone disease
Organochloride pesticides induced hepatic ABCG5/G8 expression and lipogenesis in Chinese patients with gallstone disease. Guixiang Ji, et al. Oncotarget. 2016 Jun 7;7(23):33689-33702. PMC5085112, F7

(1) Increased hepatic canalicular cholesterol transporters ABCG5 and ABCG8 associated with higher biliary cholesterol saturation index; (2) Increased expression of key enzymes in fatty acid synthesis pathway and high level of hepatic total fatty acid content and fatty acid composition. Abbrieviations: ACC: acetyl-CoA carboxylase; ABC: ATP binding cassette; BA: bile acids; Chol: cholesterol; CSI: cholesterol saturation index; CYP7A1: cholesterol 7 α -hydroxylase, CYP8B1: cholesterol 12α-hydrolylase; CYP27: cholesterol 27-hydroxylase; FA: fatty acid; FAS: fatty acid synthase; HDL: high density lipoprotein; HMGCR: 3-hydroxy-3-methylglutaryl coenzyme A reductase; LDLr: low density lipoprotein receptor; NRs: nuclear receptors; OCPs: organochlorine pesticides; SCD1: stearoyl CoA desaturase 1; SREBP1c: sterol regulatory element biding protein 1c; SRB1: scavenger receptor B type 1.

Automatic matches of the figure's words to Homo sapiens gene names (unchecked): FAS, HMGCR, ABCG5, ABCB4, LDLR, ABCB11
